CNST (consortin, connexin sorting protein)
Signalling relations curated in SPIKE. Organism: Homo sapiens.

Interacts with: EWSR1 (Y2H) [PMID 16189514, 17145710]